Equation: uridine(54) in tRNA + (6R)-5,10-methylene-5,6,7,8-tetrahydrofolate + NADPH + H(+) = 5-methyluridine(54) in tRNA + (6S)-5,6,7,8-tetrahydrofolate + NADP(+)
Left side:
- uridine(54) in tRNA: GENERIC:10193; reactive part UMP residue (CHEBI:65315, position 54)
- (6R)-5,10-methylene-5,6,7,8-tetrahydrofolate [(6R)-5,10-methylenetetrahydrofolate(2−)]: CHEBI:15636; formula C20H21N7O6, charge -2; SMILES Nc1nc2c(c(=O)[nH]1)N1CN(c3ccc(C(=O)N[C@@H](CCC(=O)[O-])C(=O)[O-])cc3)C[C@H]1CN2
- NADPH [NADPH(4−)]: CHEBI:57783; formula C21H26N7O17P3, charge -4; SMILES NC(=O)C1=CN([C@@H]2O[C@H](COP(=O)([O-])OP(=O)([O-])OC[C@H]3O[C@@H](n4cnc5c(N)ncnc54)[C@H](OP(=O)([O-])[O-])[C@@H]3O)[C@@H](O)[C@H]2O)C=CC1
- H(+) [hydron]: CHEBI:15378; formula H, charge 1; SMILES [H+]
Right side:
- 5-methyluridine(54) in tRNA: GENERIC:10167; reactive part 5-methyluridine 5'-phosphate residue (CHEBI:74447, position 54)
- (6S)-5,6,7,8-tetrahydrofolate [(6S)-5,6,7,8-tetrahydrofolate(2−)]: CHEBI:57453; formula C19H21N7O6, charge -2; SMILES Nc1nc2c(c(=O)[nH]1)N[C@@H](CNc1ccc(C(=O)N[C@@H](CCC(=O)[O-])C(=O)[O-])cc1)CN2
- NADP(+) [NADP(3−)]: CHEBI:58349; formula C21H25N7O17P3, charge -3; SMILES NC(=O)c1ccc[n+]([C@@H]2O[C@H](COP(=O)([O-])OP(=O)([O-])OC[C@H]3O[C@@H](n4cnc5c(N)ncnc54)[C@H](OP(=O)([O-])[O-])[C@@H]3O)[C@@H](O)[C@H]2O)c1
Reaction SMILES (left to right): *O[C@H]1[C@@H](O)[C@H](N2C=CC(=O)NC2=O)O[C@@H]1COP(*)(=O)[O-].[H][C@]12CNC3=C(C(=O)NC(N)=N3)N1CN(C1=CC=C(C(=O)N[C@@H](CCC(=O)[O-])C(=O)[O-])C=C1)C2.NC(=O)C1=CN([C@@H]2O[C@H](COP(=O)([O-])OP(=O)([O-])OC[C@H]3O[C@@H](N4C=NC5=C4N=CN=C5N)[C@H](OP(=O)([O-])[O-])[C@@H]3O)[C@@H](O)[C@H]2O)C=CC1.[H+]>>*O[C@H]1[C@@H](O)[C@H](N2C=C(C)C(=O)NC2=O)O[C@@H]1COP(*)(=O)[O-].NC1=NC2=C(N[C@@H](CNC3=CC=C(C(=O)N[C@@H](CCC(=O)[O-])C(=O)[O-])C=C3)CN2)C(=O)N1.NC(=O)C1=CC=C[N+]([C@@H]2O[C@H](COP(=O)([O-])OP(=O)([O-])OC[C@H]3O[C@@H](N4C=NC5=C4N=CN=C5N)[C@H](OP(=O)([O-])[O-])[C@@H]3O)[C@@H](O)[C@H]2O)=C1
Status: approved, chemically balanced.

Enzymes curated in Swiss-Prot (256 proteins, 253 organisms):
- Bacillus subtilis (strain 168): trmFO (P39815; experimental; PMID:16027442, PMID:17673080)
- Acaryochloris marina (strain MBIC 11017): trmFO (B0C6V8; by sequence model)
- Acetivibrio thermocellus (strain ATCC 27405 / DSM 1237 / JCM 9322 / NBRC 103400 / NCIMB 10682 / NRRL B-4536 / VPI 7372) (Clostridium thermocellum): trmFO (A3DCM0; by sequence model)
- Acholeplasma laidlawii (strain PG-8A): trmFO (A9NHD0; by sequence model)
- Agrobacterium fabrum (strain C58 / ATCC 33970) (Agrobacterium tumefaciens (strain C58)): trmFO (Q8UET6; by sequence model)
- Anaeromyxobacter dehalogenans (strain 2CP-C): trmFO (Q2ILE0; by sequence model)
- Anaeromyxobacter dehalogenans (strain ATCC BAA-258 / DSM 21875 / 2CP-1): trmFO (B8JES4; by sequence model)
- Anaeromyxobacter sp. (strain Fw109-5): trmFO (A7HDU6; by sequence model)
- Anaeromyxobacter sp. (strain K): trmFO (B4UII2; by sequence model)
- Anoxybacillus flavithermus (strain DSM 21510 / WK1): trmFO (B7GGC8; by sequence model)
- Aquifex aeolicus (strain VF5): trmFO (O66913; by sequence model)
- Azorhizobium caulinodans (strain ATCC 43989 / DSM 5975 / JCM 20966 / LMG 6465 / NBRC 14845 / NCIMB 13405 / ORS 571): trmFO (A8ID68; by sequence model)
- Bacillus anthracis: trmFO (Q81WK3; by sequence model)
- Bacillus anthracis (strain A0248): trmFO (C3P5N4; by sequence model)
- Bacillus anthracis (strain CDC 684 / NRRL 3495): trmFO (C3L795; by sequence model)
- Bacillus cereus (strain 03BB102): trmFO (C1EP56; by sequence model)
- Bacillus cereus (strain AH187): trmFO (B7HLG5; by sequence model)
- Bacillus cereus (strain AH820): trmFO (B7JJB0; by sequence model)
- Bacillus cereus (strain ATCC 10987 / NRS 248): trmFO (Q732N8; by sequence model)
- Bacillus cereus (strain ATCC 14579 / DSM 31 / CCUG 7414 / JCM 2152 / NBRC 15305 / NCIMB 9373 / NCTC 2599 / NRRL B-3711): trmFO (Q819X4; by sequence model)
- Bacillus cereus (strain B4264): trmFO (B7HDV5; by sequence model)
- Bacillus cereus (strain G9842): trmFO (B7IUJ1; by sequence model)
- Bacillus cereus (strain Q1): trmFO (B9IVC1; by sequence model)
- Bacillus cereus (strain ZK / E33L): trmFO (Q636J4; by sequence model)
- Bacillus cytotoxicus (strain DSM 22905 / CIP 110041 / 391-98 / NVH 391-98): trmFO (A7GRG2; by sequence model)
- Bacillus licheniformis (strain ATCC 14580 / DSM 13 / JCM 2505 / CCUG 7422 / NBRC 12200 / NCIMB 9375 / NCTC 10341 / NRRL NRS-1264 / Gibson 46): trmFO (Q65JN6; by sequence model)
- Bacillus mycoides (strain KBAB4) (Bacillus weihenstephanensis): trmFO (A9VT70; by sequence model)
- Bacillus pumilus (strain SAFR-032): trmFO (A8FD77; by sequence model)
- Bacillus thuringiensis (strain Al Hakam): trmFO (A0RHK5; by sequence model)
- Bacillus thuringiensis subsp. konkukian (strain 97-27): trmFO (Q6HEY3; by sequence model)
- Bacillus velezensis (strain DSM 23117 / BGSC 10A6 / LMG 26770 / FZB42) (Bacillus amyloliquefaciens subsp. plantarum): trmFO (A7Z4N3; by sequence model)
- Bartonella bacilliformis (strain ATCC 35685 / KC583 / Herrer 020/F12,63): trmFO (A1USB2; by sequence model)
- Bartonella henselae (strain ATCC 49882 / DSM 28221 / CCUG 30454 / Houston 1) (Rochalimaea henselae): trmFO (Q6G3Y9; by sequence model)
- Bartonella tribocorum (strain DSM 28219 / CCUG 45778 / CIP 105476 / IBS 506): trmFO (A9ISB8; by sequence model)
- Bdellovibrio bacteriovorus (strain ATCC 15356 / DSM 50701 / NCIMB 9529 / HD100): trmFO (Q6MHW5; by sequence model)
- Beijerinckia indica subsp. indica (strain ATCC 9039 / DSM 1715 / NCIMB 8712): trmFO (B2IGU6; by sequence model)
- Bradyrhizobium diazoefficiens (strain JCM 10833 / BCRC 13528 / IAM 13628 / NBRC 14792 / USDA 110): trmFO (Q89L21; by sequence model)
- Bradyrhizobium sp. (strain BTAi1 / ATCC BAA-1182): trmFO (A5EJU4; by sequence model)
- Bradyrhizobium sp. (strain ORS 278): trmFO (A4YV54; by sequence model)
- Brevibacillus brevis (strain 47 / JCM 6285 / NBRC 100599): trmFO (C0ZFA9; by sequence model)
- Brucella abortus (strain 2308): trmFO (Q2YNL7; by sequence model)
- Brucella abortus biovar 1 (strain 9-941): trmFO (Q57DL3; by sequence model)
- Brucella anthropi (strain ATCC 49188 / DSM 6882 / CCUG 24695 / JCM 21032 / LMG 3331 / NBRC 15819 / NCTC 12168 / Alc 37) (Ochrobactrum anthropi): trmFO (A6X1E3; by sequence model)
- Brucella canis (strain ATCC 23365 / NCTC 10854 / RM-666): trmFO (A9MAR7; by sequence model)
- Brucella melitensis biotype 1 (strain ATCC 23456 / CCUG 17765 / NCTC 10094 / 16M): trmFO (P64232; by sequence model)
- Brucella ovis (strain ATCC 25840 / 63/290 / NCTC 10512): trmFO (A5VQ76; by sequence model)
- Brucella suis (strain ATCC 23445 / NCTC 10510): trmFO (B0CLM0; by sequence model)
- Brucella suis biovar 1 (strain 1330): trmFO (P64233; by sequence model)
- Caldicellulosiruptor bescii (strain ATCC BAA-1888 / DSM 6725 / KCTC 15123 / Z-1320) (Anaerocellum thermophilum): trmFO (B9MM32; by sequence model)
- Caldicellulosiruptor saccharolyticus (strain ATCC 43494 / DSM 8903 / Tp8T 6331): trmFO (A4XIW8; by sequence model)
- Carboxydothermus hydrogenoformans (strain ATCC BAA-161 / DSM 6008 / Z-2901): trmFO (Q3AB71; by sequence model)
- Caulobacter sp. (strain K31): trmFO (B0T866; by sequence model)
- Caulobacter vibrioides (strain ATCC 19089 / CIP 103742 / CB 15) (Caulobacter crescentus): trmFO (Q9A566; by sequence model)
- Cereibacter sphaeroides (strain ATCC 17023 / DSM 158 / JCM 6121 / CCUG 31486 / LMG 2827 / NBRC 12203 / NCIMB 8253 / ATH 2.4.1.) (Rhodobacter sphaeroides): trmFO (Q3J349; by sequence model)
- Cereibacter sphaeroides (strain ATCC 17025 / ATH 2.4.3) (Rhodobacter sphaeroides): trmFO (A4WRQ2; by sequence model)
- Cereibacter sphaeroides (strain ATCC 17029 / ATH 2.4.9) (Rhodobacter sphaeroides): trmFO (A3PJ80; by sequence model)
- Cereibacter sphaeroides (strain KD131 / KCTC 12085) (Rhodobacter sphaeroides): trmFO (B9KRK8; by sequence model)
- Chelativorans sp. (strain BNC1): trmFO (Q11HD9; by sequence model)
- Citrifermentans bemidjiense (strain ATCC BAA-1014 / DSM 16622 / JCM 12645 / Bem) (Geobacter bemidjiensis): trmFO (B5EHR5; by sequence model)
- Coprothermobacter proteolyticus (strain ATCC 35245 / DSM 5265 / OCM 4 / BT): trmFO (B5Y8G1; by sequence model)
- Crocosphaera subtropica (strain ATCC 51142 / BH68) (Cyanothece sp. (strain ATCC 51142)): trmFO (B1WR77; by sequence model)
- Deinococcus geothermalis (strain DSM 11300 / CIP 105573 / AG-3a): trmFO (Q1J148; by sequence model)
- Deinococcus radiodurans (strain ATCC 13939 / DSM 20539 / JCM 16871 / CCUG 27074 / LMG 4051 / NBRC 15346 / NCIMB 9279 / VKM B-1422 / R1): trmFO (Q9RXU7; by sequence model)
- Desulfitobacterium hafniense (strain Y51): trmFO (Q24UF0; by sequence model)
- Desulforamulus reducens (strain ATCC BAA-1160 / DSM 100696 / MI-1) (Desulfotomaculum reducens): trmFO (A4J5Z8; by sequence model)
- Desulforudis audaxviator (strain MP104C): trmFO (B1I258; by sequence model)
- Desulfotalea psychrophila (strain LSv54 / DSM 12343): trmFO (Q6ALS7; by sequence model)
- Dictyoglomus thermophilum (strain ATCC 35947 / DSM 3960 / H-6-12): trmFO (B5YFC6; by sequence model)
- Dictyoglomus turgidum (strain DSM 6724 / Z-1310): trmFO (B8E2F5; by sequence model)
- Dinoroseobacter shibae (strain DSM 16493 / NCIMB 14021 / DFL 12): trmFO (A8LK18; by sequence model)
- Enterococcus faecalis (strain ATCC 700802 / V583): trmFO (Q834K1; by sequence model)
- Erythrobacter litoralis (strain HTCC2594): trmFO (Q2NAC8; by sequence model)
- Exiguobacterium artemiae (strain DSM 17290 / CCUG 55495 / CIP 109462 / JCM 13490 / 255-15) (Exiguobacterium sibiricum): trmFO (B1YIB2; by sequence model)
- Exiguobacterium sp. (strain ATCC BAA-1283 / AT1b): trmFO (C4L614; by sequence model)
- Fervidobacterium nodosum (strain ATCC 35602 / DSM 5306 / Rt17-B1): trmFO (A7HL16; by sequence model)
- Fusobacterium nucleatum subsp. nucleatum (strain ATCC 25586 / DSM 15643 / BCRC 10681 / CIP 101130 / JCM 8532 / KCTC 2640 / LMG 13131 / VPI 4355): trmFO (Q8REM9; by sequence model)
- Geobacter metallireducens (strain ATCC 53774 / DSM 7210 / GS-15): trmFO (Q39X89; by sequence model)
- Geobacter sp. (strain M21): trmFO (C6E557; by sequence model)
- Geobacter sulfurreducens (strain ATCC 51573 / DSM 12127 / PCA): trmFO (Q74A44; by sequence model)
- Geotalea daltonii (strain DSM 22248 / JCM 15807 / FRC-32) (Geobacter daltonii): trmFO (B9M5T8; by sequence model)
- Geotalea uraniireducens (strain Rf4) (Geobacter uraniireducens): trmFO (A5G7S3; by sequence model)
- Gloeobacter violaceus (strain ATCC 29082 / PCC 7421): trmFO (Q7NFC3; by sequence model)
- Halalkalibacterium halodurans (strain ATCC BAA-125 / DSM 18197 / FERM 7344 / JCM 9153 / C-125) (Bacillus halodurans): trmFO (Q9KA24; by sequence model)
- Heliobacterium modesticaldum (strain ATCC 51547 / Ice1): trmFO (B0TH93; by sequence model)
- Hydrogenobaculum sp. (strain Y04AAS1): trmFO (B4U7L4; by sequence model)
- Hyphomonas neptunium (strain ATCC 15444): trmFO (Q0BYJ6; by sequence model)
- Jannaschia sp. (strain CCS1): trmFO (Q28PE7; by sequence model)
- Koribacter versatilis (strain Ellin345): trmFO (Q1IHM1; by sequence model)
- Lacticaseibacillus paracasei (strain ATCC 334 / BCRC 17002 / CCUG 31169 / CIP 107868 / KCTC 3260 / NRRL B-441) (Lactobacillus paracasei): trmFO (Q039E2; by sequence model)
- Lactiplantibacillus plantarum (strain ATCC BAA-793 / NCIMB 8826 / WCFS1) (Lactobacillus plantarum): trmFO (Q88W23; by sequence model)
- Lactobacillus acidophilus (strain ATCC 700396 / NCK56 / N2 / NCFM): trmFO (Q5FKE1; by sequence model)
- Lactobacillus delbrueckii subsp. bulgaricus (strain ATCC 11842 / DSM 20081 / BCRC 10696 / JCM 1002 / NBRC 13953 / NCIMB 11778 / NCTC 12712 / WDCM 00102 / Lb 14): trmFO (Q1G9V1; by sequence model)
- Lactobacillus delbrueckii subsp. bulgaricus (strain ATCC BAA-365 / Lb-18): trmFO (Q04A02; by sequence model)
- Lactobacillus gasseri (strain ATCC 33323 / DSM 20243 / BCRC 14619 / CIP 102991 / JCM 1131 / KCTC 3163 / NCIMB 11718 / NCTC 13722 / AM63): trmFO (Q043R6; by sequence model)
- Lactobacillus helveticus (strain DPC 4571): trmFO (A8YV48; by sequence model)
- Lactobacillus johnsonii (strain CNCM I-12250 / La1 / NCC 533): trmFO (Q74JJ8; by sequence model)
- Lactococcus lactis subsp. cremoris (strain MG1363): trmFO (A2RKQ0; by sequence model)
- Lactococcus lactis subsp. cremoris (strain SK11): trmFO (Q02YZ3; by sequence model)
- Lactococcus lactis subsp. lactis (strain IL1403) (Streptococcus lactis): trmFO (Q9CG79; by sequence model)
- Latilactobacillus sakei subsp. sakei (strain 23K) (Lactobacillus sakei subsp. sakei): trmFO (Q38WZ1; by sequence model)
- Lawsonia intracellularis (strain PHE/MN1-00): trmFO (Q1MQ25; by sequence model)
- Ligilactobacillus salivarius (strain UCC118) (Lactobacillus salivarius): trmFO (Q1WU04; by sequence model)
- Listeria innocua serovar 6a (strain ATCC BAA-680 / CLIP 11262): trmFO (Q92C76; by sequence model)
- Listeria monocytogenes serotype 4b (strain F2365): trmFO (Q720E5; by sequence model)
- Listeria monocytogenes serovar 1/2a (strain ATCC BAA-679 / EGD-e): trmFO (Q8Y7K1; by sequence model)
- Listeria welshimeri serovar 6b (strain ATCC 35897 / DSM 20650 / CCUG 15529 / CIP 8149 / NCTC 11857 / SLCC 5334 / V8): trmFO (A0AI79; by sequence model)
- Lysinibacillus sphaericus (strain C3-41): trmFO (B1HQJ3; by sequence model)
- Magnetococcus marinus (strain ATCC BAA-1437 / JCM 17883 / MC-1): trmFO (A0LDC6; by sequence model)
- Maricaulis maris (strain MCS10) (Caulobacter maris): trmFO (Q0ANF3; by sequence model)
- Mesoplasma florum (strain ATCC 33453 / NBRC 100688 / NCTC 11704 / L1) (Acholeplasma florum): trmFO2 (Q6F0T3; by sequence model); trmFO1 (Q6F1M4; by sequence model)
- Mesorhizobium japonicum (strain LMG 29417 / CECT 9101 / MAFF 303099) (Mesorhizobium loti (strain MAFF 303099)): trmFO (Q98LE1; by sequence model)
- Methylobacterium radiotolerans (strain ATCC 27329 / DSM 1819 / JCM 2831 / NBRC 15690 / NCIMB 10815 / 0-1): trmFO (B1M5H7; by sequence model)
- Methylobacterium sp. (strain 4-46): trmFO (B0UI96; by sequence model)
- Methylorubrum extorquens (strain PA1) (Methylobacterium extorquens): trmFO (A9VXT4; by sequence model)
- Methylorubrum populi (strain ATCC BAA-705 / NCIMB 13946 / BJ001) (Methylobacterium populi): trmFO (B1ZES7; by sequence model)
- Microcystis aeruginosa (strain NIES-843 / IAM M-2473): trmFO (B0JFX8; by sequence model)
- Moorella thermoacetica (strain ATCC 39073 / JCM 9320): trmFO (Q2RJP8; by sequence model)
- Mycoplasma capricolum subsp. capricolum (strain California kid / ATCC 27343 / NCTC 10154): trmFO2 (Q2SRN2; by sequence model); trmFO1 (Q2SS13; by sequence model)
- Mycoplasma mycoides subsp. mycoides SC (strain CCUG 32753 / NCTC 10114 / PG1): trmFO2 (Q6MTB4; by sequence model); trmFO1 (Q6MTM6; by sequence model)
- Mycoplasmopsis agalactiae (strain NCTC 10123 / CIP 59.7 / PG2) (Mycoplasma agalactiae): trmFO (A5IXT6; by sequence model)
- Myxococcus xanthus (strain DK1622): trmFO (Q9S449; by sequence model)
- Natranaerobius thermophilus (strain ATCC BAA-1301 / DSM 18059 / JW/NM-WN-LF): trmFO (B2A334; by sequence model)
- Nitratidesulfovibrio vulgaris (strain ATCC 29579 / DSM 644 / CCUG 34227 / NCIMB 8303 / VKM B-1760 / Hildenborough) (Desulfovibrio vulgaris): trmFO (Q729K0; by sequence model)
- Nitratidesulfovibrio vulgaris (strain DP4) (Desulfovibrio vulgaris): trmFO (A1VBW6; by sequence model)
- Nitrobacter hamburgensis (strain DSM 10229 / NCIMB 13809 / X14): trmFO (Q1QMC9; by sequence model)
- Nitrobacter winogradskyi (strain ATCC 25391 / DSM 10237 / CIP 104748 / NCIMB 11846 / Nb-255): trmFO (Q3SRR6; by sequence model)
- Nostoc sp. (strain PCC 7120 / SAG 25.82 / UTEX 2576): trmFO (Q8YNJ4; by sequence model)
- Novosphingobium aromaticivorans (strain ATCC 700278 / DSM 12444 / CCUG 56034 / CIP 105152 / NBRC 16084 / F199): trmFO (Q2G718; by sequence model)
- Oleidesulfovibrio alaskensis (strain ATCC BAA-1058 / DSM 17464 / G20) (Desulfovibrio alaskensis): trmFO (Q312C5; by sequence model)
- Paracoccus denitrificans (strain Pd 1222): trmFO (A1B9F0; by sequence model)
- Paramagnetospirillum magneticum (strain ATCC 700264 / AMB-1) (Magnetospirillum magneticum): trmFO (Q2W4D9; by sequence model)
- Parasynechococcus marenigrum (strain WH8102): trmFO (Q7U7T2; by sequence model)
- Parvibaculum lavamentivorans (strain DS-1 / DSM 13023 / NCIMB 13966): trmFO (A7HXL5; by sequence model)
- Pelobacter propionicus (strain DSM 2379 / NBRC 103807 / OttBd1): trmFO (A1ALD8; by sequence model)
- Pelotomaculum thermopropionicum (strain DSM 13744 / JCM 10971 / SI): trmFO (A5D2W5; by sequence model)
- Persephonella marina (strain DSM 14350 / EX-H1): trmFO (C0QTE2; by sequence model)
- Phenylobacterium zucineum (strain HLK1): trmFO (B4RDH0; by sequence model)
- Picosynechococcus sp. (strain ATCC 27264 / PCC 7002 / PR-6) (Agmenellum quadruplicatum): trmFO (B1XK17; by sequence model)
- Prochlorococcus marinus (strain AS9601): trmFO (A2BRU5; by sequence model)
- Prochlorococcus marinus (strain MIT 9211): trmFO (A9BEK6; by sequence model)
- Prochlorococcus marinus (strain MIT 9215): trmFO (A8G5I6; by sequence model)
- Prochlorococcus marinus (strain MIT 9301): trmFO (A3PDM1; by sequence model)
- Prochlorococcus marinus (strain MIT 9303): trmFO (A2C8E1; by sequence model)
- Prochlorococcus marinus (strain MIT 9312): trmFO (Q31AA9; by sequence model)
- Prochlorococcus marinus (strain MIT 9313): trmFO (Q7TUW5; by sequence model)
- Prochlorococcus marinus (strain MIT 9515): trmFO (A2BXA3; by sequence model)
- Prochlorococcus marinus (strain NATL1A): trmFO (A2C3G4; by sequence model)
- Prochlorococcus marinus (strain NATL2A): trmFO (Q46K52; by sequence model)
- Prochlorococcus marinus (strain SARG / CCMP1375 / SS120): trmFO (Q7VD04; by sequence model)
- Prochlorococcus marinus subsp. pastoris (strain CCMP1986 / NIES-2087 / MED4): trmFO (Q7TU75; by sequence model)
- Pseudothermotoga lettingae (strain ATCC BAA-301 / DSM 14385 / NBRC 107922 / TMO) (Thermotoga lettingae): trmFO (A8F516; by sequence model)
- Rhizobium etli (strain ATCC 51251 / DSM 11541 / JCM 21823 / NBRC 15573 / CFN 42): trmFO (Q2K957; by sequence model)
- Rhizobium johnstonii (strain DSM 114642 / LMG 32736 / 3841) (Rhizobium leguminosarum bv. viciae): trmFO (Q1MHL2; by sequence model)
- Rhizobium meliloti (strain 1021) (Ensifer meliloti) (Sinorhizobium meliloti): trmFO (Q92Q15; by sequence model)
- Rhizorhabdus wittichii (strain DSM 6014 / CCUG 31198 / JCM 15750 / NBRC 105917 / EY 4224 / RW1) (Sphingomonas wittichii): trmFO (A5V4M8; by sequence model)
- Rhodobacter capsulatus (strain ATCC BAA-309 / NBRC 16581 / SB1003): trmFO (O68141; by sequence model)
- Rhodopseudomonas palustris (strain ATCC BAA-98 / CGA009): trmFO (Q6N5Z1; by sequence model)
- Rhodopseudomonas palustris (strain BisA53): trmFO (Q07MJ4; by sequence model)
- Rhodopseudomonas palustris (strain BisB18): trmFO (Q213W6; by sequence model)
- Rhodopseudomonas palustris (strain BisB5): trmFO (Q136I8; by sequence model)
- Rhodopseudomonas palustris (strain HaA2): trmFO (Q2IWI0; by sequence model)
- Rhodospirillum rubrum (strain ATCC 11170 / ATH 1.1.1 / DSM 467 / LMG 4362 / NCIMB 8255 / S1): trmFO (Q2RTI8; by sequence model)
- Roseobacter denitrificans (strain ATCC 33942 / OCh 114) (Erythrobacter sp. (strain OCh 114)) (Roseobacter denitrificans): trmFO (Q166D3; by sequence model)
- Rubrobacter xylanophilus (strain DSM 9941 / JCM 11954 / NBRC 16129 / PRD-1): trmFO (Q1ATM0; by sequence model)
- Ruegeria pomeroyi (strain ATCC 700808 / DSM 15171 / DSS-3) (Silicibacter pomeroyi): trmFO (Q5LST0; by sequence model)
- Ruegeria sp. (strain TM1040) (Silicibacter sp.): trmFO (Q1GGU2; by sequence model)
- Shouchella clausii (strain KSM-K16) (Alkalihalobacillus clausii): trmFO (Q5WFP8; by sequence model)
- Sinorhizobium medicae (strain WSM419) (Ensifer medicae): trmFO (A6U8P9; by sequence model)
- Solibacter usitatus (strain Ellin6076): trmFO (Q02C58; by sequence model)
- Sorangium cellulosum (strain So ce56) (Polyangium cellulosum (strain So ce56)): trmFO (A9FRC1; by sequence model)
- Sphingopyxis alaskensis (strain DSM 13593 / LMG 18877 / RB2256) (Sphingomonas alaskensis): trmFO (Q1GTZ7; by sequence model)
- Staphylococcus aureus (strain COL): trmFO (Q5HGI1; by sequence model)
- Staphylococcus aureus (strain JH1): trmFO (A6U169; by sequence model)
- Staphylococcus aureus (strain JH9): trmFO (A5ISD5; by sequence model)
- Staphylococcus aureus (strain MRSA252): trmFO (Q6GHI4; by sequence model)
- Staphylococcus aureus (strain MSSA476): trmFO (Q6G9W2; by sequence model)
- Staphylococcus aureus (strain MW2): trmFO (P64236; by sequence model)
- Staphylococcus aureus (strain Mu3 / ATCC 700698): trmFO (A7X1M6; by sequence model)
- Staphylococcus aureus (strain Mu50 / ATCC 700699): trmFO (P64234; by sequence model)
- Staphylococcus aureus (strain N315): trmFO (P64235; by sequence model)
- Staphylococcus aureus (strain NCTC 8325 / PS 47): trmFO (Q2FZ31; by sequence model)
- Staphylococcus aureus (strain Newman): trmFO (A6QGF1; by sequence model)
- Staphylococcus aureus (strain USA300 / TCH1516): trmFO (A8Z3T1; by sequence model)
- Staphylococcus aureus (strain USA300): trmFO (Q2FHI7; by sequence model)
- Staphylococcus aureus (strain bovine RF122 / ET3-1): trmFO (Q2YXL7; by sequence model)
- Staphylococcus carnosus (strain TM300): trmFO (B9DPG3; by sequence model)
- Staphylococcus epidermidis (strain ATCC 12228 / FDA PCI 1200): trmFO (Q8CPH2; by sequence model)
- Staphylococcus epidermidis (strain ATCC 35984 / DSM 28319 / BCRC 17069 / CCUG 31568 / BM 3577 / RP62A): trmFO (Q5HPU1; by sequence model)
- Staphylococcus haemolyticus (strain JCSC1435): trmFO (Q4L5V3; by sequence model)
- Staphylococcus saprophyticus subsp. saprophyticus (strain ATCC 15305 / DSM 20229 / NCIMB 8711 / NCTC 7292 / S-41): trmFO (Q49X36; by sequence model)
- Streptococcus agalactiae serotype III (strain NEM316): trmFO (Q8E5M6; by sequence model)
- Streptococcus agalactiae serotype Ia (strain ATCC 27591 / A909 / CDC SS700): trmFO (Q3K1B8; by sequence model)
- Streptococcus agalactiae serotype V (strain ATCC BAA-611 / 2603 V/R): trmFO (Q8DZX5; by sequence model)
- Streptococcus equi subsp. equi (strain 4047): trmFO (C0M6C7; by sequence model)
- Streptococcus equi subsp. zooepidemicus (strain H70): trmFO (C0MFF9; by sequence model)
- Streptococcus gordonii (strain Challis / ATCC 35105 / BCRC 15272 / CH1 / DL1 / V288): trmFO (A8AXH0; by sequence model)
- Streptococcus mutans serotype c (strain ATCC 700610 / UA159): trmFO (P05428; by sequence model)
- Streptococcus pneumoniae (strain 70585): trmFO (C1C6S2; by sequence model)
- Streptococcus pneumoniae (strain ATCC 700669 / Spain 23F-1): trmFO (B8ZP43; by sequence model)
- Streptococcus pneumoniae (strain ATCC BAA-255 / R6): trmFO (Q8DQ51; by sequence model)
- Streptococcus pneumoniae (strain CGSP14): trmFO (B2IP98; by sequence model)
- Streptococcus pneumoniae (strain Hungary19A-6): trmFO (B1IBA6; by sequence model)
- Streptococcus pneumoniae (strain JJA): trmFO (C1CDT9; by sequence model)
- Streptococcus pneumoniae (strain P1031): trmFO (C1CK27; by sequence model)
- Streptococcus pneumoniae (strain Taiwan19F-14): trmFO (C1CRV5; by sequence model)
- Streptococcus pneumoniae serotype 19F (strain G54): trmFO (B5E446; by sequence model)
- Streptococcus pneumoniae serotype 2 (strain D39 / NCTC 7466): trmFO (Q04KY2; by sequence model)
- Streptococcus pneumoniae serotype 4 (strain ATCC BAA-334 / TIGR4): trmFO (Q97R84; by sequence model)
- Streptococcus pyogenes serotype M1: trmFO (Q99ZL9; by sequence model)
- Streptococcus pyogenes serotype M12 (strain MGAS2096): trmFO (Q1JBP0; by sequence model)
- Streptococcus pyogenes serotype M12 (strain MGAS9429): trmFO (Q1JLM2; by sequence model)
- Streptococcus pyogenes serotype M18 (strain MGAS8232): trmFO (Q8P106; by sequence model)
- Streptococcus pyogenes serotype M2 (strain MGAS10270): trmFO (Q1JGS2; by sequence model)
- Streptococcus pyogenes serotype M28 (strain MGAS6180): trmFO (Q48TI1; by sequence model)
- Streptococcus pyogenes serotype M3 (strain ATCC BAA-595 / MGAS315): trmFO (P0DB36; by sequence model)
- Streptococcus pyogenes serotype M3 (strain SSI-1): trmFO (P0DB37; by sequence model)
- Streptococcus pyogenes serotype M4 (strain MGAS10750): trmFO (Q1J6J1; by sequence model)
- Streptococcus pyogenes serotype M5 (strain Manfredo): trmFO (A2REF7; by sequence model)
- Streptococcus pyogenes serotype M6 (strain ATCC BAA-946 / MGAS10394): trmFO (Q5XC46; by sequence model)
- Streptococcus sanguinis (strain SK36): trmFO (A3CN32; by sequence model)
- Streptococcus suis (strain 05ZYH33): trmFO (A4VUS8; by sequence model)
- Streptococcus suis (strain 98HAH33): trmFO (A4W125; by sequence model)
- Streptococcus thermophilus (strain ATCC BAA-250 / LMG 18311): trmFO (Q5M4M7; by sequence model)
- Streptococcus thermophilus (strain ATCC BAA-491 / LMD-9): trmFO (Q03KX0; by sequence model)
- Streptococcus thermophilus (strain CNRZ 1066): trmFO (Q5M014; by sequence model)
- Streptococcus uberis (strain ATCC BAA-854 / 0140J): trmFO (B9DS62; by sequence model)
- Sulfurihydrogenibium sp. (strain YO3AOP1): trmFO (B2V9U2; by sequence model)
- Symbiobacterium thermophilum (strain DSM 24528 / JCM 14929 / IAM 14863 / T): trmFO (Q67PC6; by sequence model)
- Synechococcus elongatus (strain ATCC 33912 / PCC 7942 / FACHB-805) (Anacystis nidulans R2): trmFO (Q31NM4; by sequence model)
- Synechococcus sp. (strain ATCC 27144 / PCC 6301 / SAUG 1402/1) (Anacystis nidulans): trmFO (Q5N5J0; by sequence model)
- Synechococcus sp. (strain CC9311): trmFO (Q0IB24; by sequence model)
- Synechococcus sp. (strain CC9605): trmFO (Q3AIZ7; by sequence model)
- Synechococcus sp. (strain CC9902): trmFO (Q3AX63; by sequence model)
- Synechococcus sp. (strain JA-2-3B'a(2-13)) (Cyanobacteria bacterium Yellowstone B-Prime): trmFO (Q2JQ64; by sequence model)
- Synechococcus sp. (strain JA-3-3Ab) (Cyanobacteria bacterium Yellowstone A-Prime): trmFO (Q2JRF7; by sequence model)
- Synechococcus sp. (strain RCC307): trmFO (A5GU85; by sequence model)
- Synechococcus sp. (strain WH7803): trmFO (A5GLJ3; by sequence model)
- Synechocystis sp. (strain ATCC 27184 / PCC 6803 / Kazusa): trmFO (Q55692; by sequence model)
- Syntrophomonas wolfei subsp. wolfei (strain DSM 2245B / Goettingen): trmFO (Q0AYP4; by sequence model)
- Syntrophotalea carbinolica (strain DSM 2380 / NBRC 103641 / GraBd1) (Pelobacter carbinolicus): trmFO (Q3A7H9; by sequence model)
- Syntrophus aciditrophicus (strain SB): trmFO (Q2LT41; by sequence model)
- Thermosipho africanus (strain TCF52B): trmFO (B7IFU6; by sequence model)
- Thermosipho melanesiensis (strain DSM 12029 / CIP 104789 / BI429): trmFO (A6LJK8; by sequence model)
- Thermosynechococcus vestitus (strain NIES-2133 / IAM M-273 / BP-1): trmFO (P59109; by sequence model)
- Thermotoga maritima (strain ATCC 43589 / DSM 3109 / JCM 10099 / NBRC 100826 / MSB8): trmFO (Q9WZJ3; by sequence model)
- Thermotoga neapolitana (strain ATCC 49049 / DSM 4359 / NBRC 107923 / NS-E): trmFO (B9KAP3; by sequence model)
- Thermotoga petrophila (strain ATCC BAA-488 / DSM 13995 / JCM 10881 / RKU-1): trmFO (A5IJ51; by sequence model)
- Thermotoga sp. (strain RQ2): trmFO (B1L7X2; by sequence model)
- Thermus thermophilus (strain ATCC 27634 / DSM 579 / HB8): trmFO (Q5SID2; by sequence model)
- Thermus thermophilus (strain ATCC BAA-163 / DSM 7039 / HB27): trmFO (Q72IQ5; by sequence model)
- Trichormus variabilis (strain ATCC 29413 / PCC 7937) (Anabaena variabilis): trmFO (Q3MA89; by sequence model)
- Xanthobacter versatilis: trmFO (A7INE1; by sequence model)
- Zymomonas mobilis subsp. mobilis (strain ATCC 31821 / ZM4 / CP4): trmFO (Q5NPP5; by sequence model)

Literature: PMID:23095745, PMID:19416846, PMID:6768721, PMID:9417931

Enzyme classification: EC 2.1.1.74, methylenetetrahydrofolate--tRNA-(uracil(54)-C(5))-methyltransferase [NAD(P)H-oxidizing]
Gene Ontology function: GO:0047151 tRNA (uracil(54)-C5)-methyltransferase activity, 5,10-methylenetetrahydrofolate-dependent
Cross-references: MetaCyc 2.1.1.74-RXN
Rhea entry RHEA:62372.
